Reaction: S-substituted gamma-glutamyl-L-cysteine + glycine = S-Substituted-Glutathione + H2O
Not balanced or not checked.

The same reaction in each source database:
- ModelSEED: H2O + S-Substituted-Glutathione = Glycine + S-Substituted-Glutamyl-Cysteine

Names: RXN-12532.c
EC numbers: 3.4.17.-; 3.4.17.b
Source identifiers: ModelSEED rxn22976
MetaNetX MNXR176441
